MNXR129723: beta-galactosidase

Reaction: beta-D-galactose (MNXM112) + 3-methylpyridine (MNXM36659) = 3-Methylpyridyl-beta-D-galactopyranoside (MNXM166211) + H2O (WATER)
Not balanced or not checked.
EC numbers: 3.2.1.23 (beta-galactosidase)

The same reaction in each source database:
- SABIO-RK 10446: H2O + 3-Methylpyridyl-beta-D-galactopyranoside = beta-D-Galactose + 3-Methylpyridine
